Target: PDCL
Organism: Homo sapiens
Identifier: Q13371
Protein name: Phosducin-like protein

Regulation collected from pathway and interaction resources:
CSNK2A1 (Casein kinase II subunit alpha) activates PDCL [HPRD, PhosphoSite, SIGNOR, iPTMnet, phosphoELM; PMID 15585822, 15889144, 16717095]
GRK2 (G protein-coupled receptor kinase 2) inhibits PDCL [HPRD, PhosphoPoint, SIGNOR, SPIKE; PMID 10884381, 16189514]
CSNK2B (Casein kinase II subunit beta) acts on PDCL [Reactome, SPIKE; PMID 16713569]
AR (Androgen receptor) regulates transcription of PDCL [HTRIdb; PMID 20610535]
Phosphorylation at Ser18 by CSNK2A1 [HPRD, PhosphoSite, SIGNOR, phosphoELM; PMID 16717095]
Phosphorylation at Ser19 by CSNK2A1 [HPRD, PhosphoSite, SIGNOR; PMID 16717095]
Phosphorylation at Ser20 by CSNK2A1 [HPRD, PhosphoSite, SIGNOR, phosphoELM; PMID 16717095]
Phosphorylation at Ser25 by CSNK2A1 [HPRD, PhosphoSite, SIGNOR; PMID 16717095]
Phosphorylation at Ser296 by CSNK2A1 [HPRD, PhosphoSite, phosphoELM]
Binding partners, no direction known: CCT3 [HINT, HuRI, IntAct; PMID 33961781, 37852256, 32296183]; CCT5 [HINT, HPRD; PMID 15889144, 33961781, 35271311]; GNB1 [HINT, HPRD, Lit-BM-17; PMID 15889144, 25675501, 33961781, 35271311, 19376773]; IKBKG [InnateDB, Lit-BM-17; PMID 20098747]; PSMC5 [HuRI, IntAct; PMID 21516116, 25416956, 29892012, 32296183, 32814053]; TCP1 [HINT, HPRD; PMID 37852256, 12060742]

Intercellular roles and location: intracellular